iMM904: Histidine Metabolism
Organism: Saccharomyces cerevisiae S288C
14 reactions and 16 genes.

- Allantoin + H2O ⇌ Allantoate + H+ in the cytosol. Allantoinase (EC 3.5.2.5), encoded by DAL1. Rhea 30822, 30821; MetaNetX MNXR95769.
- Allantoate + H2O ⇌ (-)-Ureidoglycolate + Urea in the cytosol. Allantoate amidinohydrolase  reversible (EC 3.5.3.4), encoded by DAL2. Rhea 11018, 11016; KEGG R02422; MetaNetX MNXR95767.
- H2O + 2 H+ + (-)-Ureidoglycolate ⇌ CO2 + Glyoxylate + 2 Ammonium in the cytosol. Ureidoglycolate hydrolase (EC 3.5.3.19, 3.5.1.116), encoded by DAL3. Rhea 19811, 19810; KEGG R00469; MetaNetX MNXR105091.
- ATP + Alpha-D-Ribose 5-phosphate ⇌ AMP + H+ + 5-Phospho-alpha-D-ribose 1-diphosphate in the cytosol. Phosphoribosylpyrophosphate synthetase (EC 2.7.6.1), encoded by PRS2 or PRS5 or PRS4 or PRS3 or PRS1. MetaNetX MNXR103215.
- ATP + 5-Phospho-alpha-D-ribose 1-diphosphate → Diphosphate + 1-(5-Phosphoribosyl)-ATP in the cytosol. ATP phosphoribosyltransferase (EC 2.4.2.17), encoded by HIS1. Rhea 18476, 18475; KEGG R01071; MetaNetX MNXR96132.
- H2O + 1-(5-Phosphoribosyl)-ATP → H+ + Diphosphate + 1-(5-Phosphoribosyl)-AMP in the cytosol. Phosphoribosyl-ATP pyrophosphatase (EC 3.6.1.31), encoded by HIS4. Rhea 22829, 22828; KEGG R04035; MetaNetX MNXR103155.
- H2O + 1-(5-Phosphoribosyl)-AMP → 1-(5-Phosphoribosyl)-5-[(5-phosphoribosylamino)methylideneamino]imidazole-4-carboxamide in the cytosol. Phosphoribosyl-AMP cyclohydrolase (EC 3.5.4.19), encoded by HIS4. Rhea 20049, 20050; KEGG R04037; MetaNetX MNXR103154.
- 1-(5-Phosphoribosyl)-5-[(5-phosphoribosylamino)methylideneamino]imidazole-4-carboxamide → 5-[(5-phospho-1-deoxyribulos-1-ylamino)methylideneamino]-1-(5-phosphoribosyl)imidazole-4-carboxamide in the cytosol. 1-(5-phosphoribosyl)-5-[(5-phosphoribosylamino)methylideneamino)imidazole-4-carboxamide isomerase (EC 5.3.1.16), encoded by HIS6. Rhea 15471, 15472; KEGG R04640; MetaNetX MNXR103169.
- L-Glutamine + 5-[(5-phospho-1-deoxyribulos-1-ylamino)methylideneamino]-1-(5-phosphoribosyl)imidazole-4-carboxamide → 5-Amino-1-(5-Phospho-D-ribosyl)imidazole-4-carboxamide + D-erythro-1-(Imidazol-4-yl)glycerol 3-phosphate + L-Glutamate + H+ in the cytosol. Imidazole-glycerol-3-phosphate synthase (EC 4.1.3.-, 2.4.2.-), encoded by HIS7. Rhea 24796, 24794; KEGG R04558; MetaNetX MNXR100811.
- D-erythro-1-(Imidazol-4-yl)glycerol 3-phosphate → H2O + 3-(Imidazol-4-yl)-2-oxopropyl phosphate in the cytosol. Imidazoleglycerol-phosphate dehydratase (EC 4.2.1.19), encoded by HIS3. Rhea 11041, 11043; KEGG R03457; MetaNetX MNXR100813.
- L-Glutamate + 3-(Imidazol-4-yl)-2-oxopropyl phosphate → 2-Oxoglutarate + L-Histidinol phosphate in the cytosol. Histidinol-phosphate transaminase (EC 2.6.1.9), encoded by HIS5. Rhea 23747, 23745; KEGG R03243; MetaNetX MNXR95852.
- H2O + L-Histidinol phosphate → L-Histidinol + Phosphate in the cytosol. Histidinol-phosphatase (EC 3.1.3.15), encoded by HIS2. Rhea 14466, 14467; KEGG R03013; MetaNetX MNXR100642.
- H2O + L-Histidinol + 2 NAD+ → 3 H+ + L-Histidine + 2 NADH in the cytosol. Histidinol dehydrogenase (EC 1.1.1.23), encoded by HIS4. Rhea 20641, 20642; KEGG R01158; MetaNetX MNXR100587.
- S-Adenosyl-L-methionine + L-Histidine → N pai Methyl L histidine + S-Adenosyl-L-homocysteine + H+ in the cytosol. HnRNP arginine N methyltransferase (EC 2.1.1.-), encoded by HMT1. KEGG R01159; MetaNetX MNXR141861.

Genes: DAL2, DAL1, HMT1, HIS1, HIS4, HIS2, HIS5, HIS7, HIS3, HIS6, PRS2, PRS5, PRS4, PRS3, PRS1, DAL3